MNXR143117: Glycolipid 1,6-alpha-D-mannosyltransferase (liver)

Reaction: 10 GDP + (alpha-D-mannosyl)2-beta-D-mannosyl-diacetylchitobiosyldiphosphodolichol, human liver homolog = 10 GDP-alpha-D-mannose + Alpha-D-mannosyl-beta-D-mannosyl-diacylchitobiosyldiphosphodolichol, human liver homolog
Not balanced or not checked.
Compounds:
- GDP (MNXM1103285; chebi:58189), C10H12N5O11P2, charge -3, SMILES NC1=NC2=C(N=CN2[C@@H]2O[C@H](COP(=O)([O-])OP(=O)([O-])[O-])[C@@H](O)[C@H]2O)C(=O)N1
- (alpha-D-mannosyl)2-beta-D-mannosyl-diacetylchitobiosyldiphosphodolichol, human liver homolog (MNXM147645; biggM:m2mpdol__L)
- GDP-alpha-D-mannose (MNXM1104188; chebi:57527), C16H23N5O16P2, charge -2, SMILES NC1=NC2=C(N=CN2[C@@H]2O[C@H](COP(=O)([O-])OP(=O)([O-])O[C@H]3O[C@H](CO)[C@@H](O)[C@H](O)[C@@H]3O)[C@@H](O)[C@H]2O)C(=O)N1
- Alpha-D-mannosyl-beta-D-mannosyl-diacylchitobiosyldiphosphodolichol, human liver homolog (MNXM148043; biggM:m1mpdol__L)

The same reaction in each source database:
- BiGG G16MT_L (Glycolipid 1,6-alpha-D-mannosyltransferase (liver)): GDP C10H12N5O11P2 + H+ + 0.1 (alpha-D-mannosyl)2-beta-D-mannosyl-diacetylchitobiosyldiphosphodolichol, human liver homolog = GDP-D-mannose + 0.1 Alpha-D-mannosyl-beta-D-mannosyl-diacylchitobiosyldiphosphodolichol, human liver homolog
